Enzyme: procollagen-proline 4-dioxygenase
EC 1.14.11.2
Class: Oxidoreductases > Acting on paired donors, with incorporation or reduction of molecular oxygen > With 2-oxoglutarate as one donor, and incorporation of one atom of oxygen into each donor
Systematic name: procollagen-L-proline,2-oxoglutarate:oxygen oxidoreductase (4-hydroxylating)
Also called: P4HA (gene name); P4HB (gene name); protocollagen hydroxylase; proline hydroxylase; proline,2-oxoglutarate 4-dioxygenase; collagen proline hydroxylase; hydroxylase, collagen proline; peptidyl proline hydroxylase; proline protocollagen hydroxylase; proline, 2-oxoglutarate dioxygenase; prolyl hydroxylase; prolylprotocollagen dioxygenase; prolylprotocollagen hydroxylase; protocollagen proline 4-hydroxylase; protocollagen proline dioxygenase; protocollagen proline hydroxylase; protocollagen prolyl hydroxylase; prolyl 4-hydroxylase; prolyl-glycyl-peptide, 2-oxoglutarate:oxygen oxidoreductase, 4-hydroxylating; procollagen-proline 4-dioxygenase (ambiguous)

Reaction
procollagen L-proline + 2-oxoglutarate + O2 = procollagen trans-4-hydroxy-L-proline + succinate + CO2

Reactions in KEGG
L-Proline + 2-Oxoglutarate + Oxygen <=> Hydroxyproline + Succinate + CO2 (R01252)
Procollagen L-proline + 2-Oxoglutarate + Oxygen <=> Procollagen trans-4-hydroxy-L-proline + Succinate + CO2 (R03219)

Substrates
procollagen L-proline; 2-oxoglutarate; O2

Products
procollagen trans-4-hydroxy-L-proline; succinate; CO2

Pathways
Arginine and proline metabolism (map00330)
Metabolic pathways (map01100)

Comment
Requires Fe2+ and ascorbate.The enzyme, which is located within the lumen of the endoplasmic reticulum, catalyses the 4-hydroxylation of prolines in -X-Pro-Gly- sequences. The 4-hydroxyproline residues are essential for the formation of the collagen triple helix. The enzyme forms a complex with protein disulfide isomerase and acts not only on procollagen but also on more than 15 other proteins that have collagen-like domains.

Orthologs
prolyl 4-hydroxylase (P4HA, K00472): human P4HA3, P4HA1, P4HA2; Arabidopsis AT1G20270, P4H5, P4H13, AT-P4H-1, P4H2, AT3G28480, AT3G28490, AT4G25600, AT4G33910, AT4G35810, AT4G35820, AT5G18900, AT5G66060

History
EC 1.14.11.2 created 1972, modified 1981, modified 1983, modified 2017

References
Hutton JJ Jr et al. Cofactor and substrate requirements of collagen proline hydroxylase. Arch Biochem Biophys 118:231-240 (1967)
Kivirikko KI and Prockop DJ. Purification and partial characterization of the enzyme for the hydroxylation of proline in protocollogen. Arch Biochem Biophys 118:611-618 (1967)
Kivirikko KI et al. Hydroxylation of (X-Pro-Gly)n by protocollagen proline hydroxylase. Effect of chain length, helical conformation and amino acid sequence in the substrate. Biochim Biophys Acta 271:347-56 (1972) PMID:5046811
Berg RA and Prockop DJ. Affinity column purification of protocollagen proline hydroxylase from chick embryos and further characterization of the enzyme. J Biol Chem 248:1175-82 (1973) PMID:4346946
John DC and Bulleid NJ. Prolyl 4-hydroxylase: defective assembly of alpha-subunit mutants indicates that  assembled alpha-subunits are intramolecularly disulfide bonded. Biochemistry 33:14018-25 (1994) PMID:7947811
Lamberg A et al. Site-directed mutagenesis of the alpha subunit of human prolyl 4-hydroxylase. Identification of three histidine residues critical for catalytic activity. J Biol Chem 270:9926-31 (1995) PMID:7730375
Myllyharju J and Kivirikko KI. Characterization of the iron- and 2-oxoglutarate-binding sites of human prolyl 4-hydroxylase. EMBO J 16:1173-80 (1997) PMID:9135134
Kivirikko KI and Myllyharju J. Prolyl 4-hydroxylases and their protein disulfide isomerase subunit. Matrix Biol 16:357-68 (1998) PMID:9524356
